Organism: Homo sapiens

Regulation collected from pathway and interaction resources:
1. TWIST1 (Twist-related protein 1) activates (majority of sources) or inhibits [this gene product] [TransmiR; PMID 19029138, 24011070, 26229009]
2. HIF1A (Hypoxia-inducible factor 1-alpha) induces transcription of [this gene product] [TransmiR; PMID 24011070, 25876995]
3. PPARA (Peroxisome proliferator-activated receptor alpha) induces transcription of [this gene product] [TransmiR; PMID 25389292, 25876995]
4. CUX1 (Homeobox protein cut-like 1) induces transcription of [this gene product] [TransmiR; PMID 21654638]
5. CUX1 (Protein CASP) induces transcription of [this gene product] [TransmiR; PMID 21654638]
6. EGR1 (Early growth response protein 1) induces transcription of [this gene product] [TransmiR; PMID 21189327]
7. FOXD3 (Forkhead box protein D3) induces transcription of [this gene product] [TransmiR; PMID 27811858]
8. MRTFA (Myocardin-related transcription factor A) induces transcription of [this gene product] [TransmiR; PMID 23764775]
9. NFE2L2 (Nuclear factor erythroid 2-related factor 2) represses transcription of [this gene product] [TransmiR; PMID 26791102]
10. NFKB1 (Nuclear factor NF-kappa-B p105 subunit) represses transcription of [this gene product] [TransmiR; PMID 22359598]
11. SRF (Serum response factor) induces transcription of [this gene product] [TransmiR; PMID 23764775]
12. STAT3 (Signal transducer and activator of transcription 3) induces transcription of [this gene product] [TransmiR; PMID 26055138]
13. TFAP2A (Transcription factor AP-2-alpha) induces transcription of [this gene product] [TransmiR; PMID 23667173]

Target: hsa-miR-214*
Identifier: MIMAT0004564